EC 3.1.3.90: maltose 6'-phosphate phosphatase (BRENDA)

Protein in Enterococcus faecalis: mapP (E6ENP9) [Mokhtari 2013]
Natural substrates and products in Enterococcus faecalis: maltose 6'-phosphate + H2O -> maltose + phosphate (the enzyme connects maltose uptake by the phosphoenolpyruvate:maltose phosphotransferase system to maltose phosphorylase-catalysed metabolism) [Mokhtari 2013]
Substrates and products in Enterococcus faecalis: leucrose 6'-phosphate + H2O -> leucrose + phosphate (at 18.8% of the activity compared to maltose 6'-phosphate) [Mokhtari 2013]; maltose 6'-phosphate + H2O -> maltose + phosphate [Mokhtari 2013]; turanose 6'-phosphate + H2O -> turanose + phosphate (i.e. alpha-D-glucopyranosyl-(1->3)-D-fructose 6-phosphate, at 85.7% of the activity compared to maltose 6'-phosphate) [Mokhtari 2013]
KM in Enterococcus faecalis: 4.1 mM for maltose 6'-phosphate (pH 7.0, temperature not specified in the publication) [Mokhtari 2013]
kcat in Enterococcus faecalis: 128 s-1 for maltose 6'-phosphate (pH 7.0, temperature not specified in the publication) [Mokhtari 2013]
Cloning in Enterococcus faecalis: heterologous complementation of a Bacillus subtilis malA/mdxG double mutant with Enterococcus faecalis mapP [Mokhtari 2013]
Names used in Enterococcus faecalis: maltose 6'-P phosphatase [Mokhtari 2013]; mapP [Mokhtari 2013]

Protein in Enterococcus faecalis JH2-2: mapP (E6ENP9) [Mokhtari 2013]
Natural substrates and products in Enterococcus faecalis JH2-2: maltose 6'-phosphate + H2O -> maltose + phosphate (the enzyme connects maltose uptake by the phosphoenolpyruvate:maltose phosphotransferase system to maltose phosphorylase-catalysed metabolism) [Mokhtari 2013]
Substrates and products in Enterococcus faecalis JH2-2: leucrose 6'-phosphate + H2O -> leucrose + phosphate (at 18.8% of the activity compared to maltose 6'-phosphate) [Mokhtari 2013]; maltose 6'-phosphate + H2O -> maltose + phosphate [Mokhtari 2013]; turanose 6'-phosphate + H2O -> turanose + phosphate (i.e. alpha-D-glucopyranosyl-(1->3)-D-fructose 6-phosphate, at 85.7% of the activity compared to maltose 6'-phosphate) [Mokhtari 2013]

References:
[Mokhtari 2013] Mokhtari, A.; Blancato, V.S.; Repizo, G.D.; Henry, C.; Pikis, A.; Bourand, A.; de Fatima Alvarez, M.; Immel, S.; Mechakra-Maza, A.; Hartke, A.; Thompson, J.; Magni, C. Deutscher, J.: Enterococcus faecalis utilizes maltose by connecting two incompatible metabolic routes via a novel maltose 6'-phosphate phosphatase (MapP) (2013), Mol. Microbiol., 88, 234-253.